Cysteine and methionine metabolism (SABIO-RK pathway)
Class: Amino Acid Metabolism

1. S-Adenosyl-L-methionine + L-Homocysteine <-> L-Methionine + S-Adenosyl-L-homocysteine
   homocysteine S-methyltransferase (EC 2.1.1.10): Arabidopsis thaliana HMT-2 (Q9M1W4), HMT-1 (Q9SDL7); Escherichia coli mmuM (Q47690)
2. S-Adenosyl-L-methionine + Cytosine (in DNA) <-> S-Adenosyl-L-homocysteine + 5-Methylcytosine (in DNA)
   DNA (cytosine-5-)-methyltransferase (EC 2.1.1.37): Haemophilus parahaemolyticus hhaIM (P05102)
3. S-Adenosyl-L-methionine <-> 5'-Deoxy-5'-(methylthio)adenosine + 1-Aminocyclopropane-1-carboxylate
   1-aminocyclopropane-1-carboxylate synthase (EC 4.4.1.14): Arabidopsis thaliana ACS2 (Q06402), ACS5 (Q37001), ACS4 (Q43309), ACS9 (Q9M2Y8), ACS11 (Q9S9U6), ACS6 (Q9SAR0), ACS7 (Q9STR4), ACS8 (Q9T065); Malus domestica ACS-1 (P37821); Pichia pastoris; Vigna radiata ACS5 (Q01912)
   inhibitors (-): Aminoethoxyvinylglycine; Sinefungin
   cofactors: Pyridoxal phosphate
4. Phosphate + Diphosphate + S-Adenosyl-L-methionine <-> ATP + H2O + L-Methionine
   methionine adenosyltransferase (EC 2.5.1.6): Bacillus subtilis metK (P54419); Escherichia coli metK (P0A817); Mammalia; Rattus norvegicus Mat2a (P18298)
   activators (+): Cs+; K+; Li+; Mg2+; NH4+; Na+; TI+
   inhibitors (-): Adenylyl imidodiphosphate; S-Carbamylcysteine; Triphosphate
   cofactors: Mg2+
5. S-Adenosyl-L-methionine <-> CO2 + S-Adenosylmethioninamine
   adenosylmethionine decarboxylase (EC 4.1.1.50): Arabidopsis thaliana SAMDC1 (Q96286); Brassica rapa subsp. pekinensis; Catharanthus roseus SAMDC (Q42679); Escherichia coli speD (P0A7F6); Homo sapiens AMD1 (P17707); Mammalia; Methanocaldococcus jannaschii speH (Q57763); Sulfolobus solfataricus speH (Q9UWY8); Trypanosoma brucei brucei P50244; Trypanosoma cruzi O76240
   arginine decarboxylase (EC 4.1.1.19): Glycine max
   activators (+): Putrescine
   inhibitors (-): Ethylglyoxal bis(guanylhydrazone); Methylglyoxal bis(guanylhydrazone); S-(5'-Deoxy-5'-adenosyl)-1-ammonio-4-(methylsulfonio)-2-cyclopentene; Spermine
   cofactors: Putrescine; Pyruvate
6. 3 S-Adenosyl-L-methionine <-> 3 5'-Deoxy-5'-(methylthio)adenosine + Nicotianamine
7. H2O + Aminoacyl-L-methionine <-> L-Methionine
8. O-Succinyl-L-homoserine + Sulfide <-> Succinate + L-Homocysteine
9. O-Acetyl-L-serine + Sulfide <-> L-Cysteine + Acetate
   cystathionine beta-synthase (EC 4.2.1.22): Trypanosoma cruzi CBS5 (Q9BH24), CBS6 (Q9BKB2)
   cysteine synthase (EC 2.5.1.47): Aeropyrum pernix; Arabidopsis thaliana OASA1 (P47998), CYSD1 (Q9S6Z7), CYSC1 (Q9S757), CYSD2 (Q9SXS7); Escherichia coli cysM (P16703); Mimosa pudica; Solanum tuberosum PCAS-1 (Q76MX2), PCS-2-1 (Q9FS26), PCS-1 (Q9FS27), PCAS-2 (Q9FS29); Spinacia oleracea CYSK (P32260), Q00834, SAT1 (Q42588), CYSC (Q43153)
   cofactors: Pyridoxal phosphate
10. NAD+ + L-Homoserine <-> NADH + H+ + L-Aspartate 4-semialdehyde
11. Acetyl-CoA + L-Homoserine <-> Coenzyme A + O-Acetyl-L-homoserine
   homoserine O-acetyltransferase (EC 2.3.1.31): Acinetobacter baylyi metXS (Q6FEQ3); Haemophilus influenzae metXA (P45131); Leptospira interrogans metXA (Q8F4I0); Saccharomyces cerevisiae MET2 (P08465)
12. NADP+ + L-Homoserine <-> H+ + NADPH + L-Aspartate 4-semialdehyde
   homoserine dehydrogenase (EC 1.1.1.3): Arabidopsis thaliana AKHSDH2 (O81852), AKHSDH1 (Q9SA18); Escherichia coli thrA (P00561); Saccharomyces cerevisiae
   activators (+): Alanine; Cysteine; Isoleucine; Serine; Valine
   inhibitors (-): Cysteine; L-Lysine; L-Threonine; Leucine; Threonine
13. Succinyl-CoA + L-Homoserine <-> Coenzyme A + O-Succinyl-L-homoserine
   homoserine O-succinyltransferase (EC 2.3.1.46): Acinetobacter baylyi metXS (Q6FEQ3); Escherichia coli metAS (P07623); Haemophilus influenzae metXA (P45131)
   Acyltransferases (EC 2.3.1): Schizosaccharomyces pombe cys2 (Q10341)
14. L-Serine + Acetyl-CoA <-> Coenzyme A + O-Acetyl-L-serine
   serine O-acetyltransferase (EC 2.3.1.30): Arabidopsis thaliana SAT3 (Q39218), SAT5 (Q42538), SAT1 (Q42588), SAT2 (Q8S895), SAT4 (Q8W2B8); Escherichia coli cysE (P0A9D4), cysE (P0A9D5), cysE (P0A9D6); Haemophilus influenzae cysE (P43886); Trypanosoma cruzi SAT (Q9BKB1)
   Acyltransferases (EC 2.3.1): Schizosaccharomyces pombe cys2 (Q10341)
   inhibitors (-): Cysteine; Glycine; L-Cysteine; S-Methyl-L-cysteine; desulfo-CoA
15. L-Homocysteine + Betaine <-> L-Methionine + N,N-Dimethylglycine
   betaine---homocysteine S-methyltransferase (EC 2.1.1.5): Homo sapiens BHMT (Q93088)
   inhibitors (-): 3,3-Dimethylbutanoate; Isovaleric acid
16. O2 + L-Ascorbate + 1-Aminocyclopropane-1-carboxylate <-> 2 H2O + CO2 + Cyanide + Ethylene + Dehydroascorbate
   aminocyclopropanecarboxylate oxidase (EC 1.14.17.4): Malus domestica Q00985; Persea americana ACO (P19464)
   activators (+): Hydrogencarbonate
   inhibitors (-): Borate
17. NADP+ + (2R)-3-Sulfolactate <-> H+ + NADPH + 3-Sulfopyruvate
18. NAD+ + (2R)-3-Sulfolactate <-> NADH + H+ + 3-Sulfopyruvate
19. Hydrogen sulfide + O-Phospho-L-serine <-> Phosphate + L-Cysteine
   cysteine synthase (EC 2.5.1.47): Aeropyrum pernix cysO (Q9YBL2)
20. 2-Oxoglutarate + O-Phospho-L-serine <-> L-Glutamate + 3-Phosphohydroxypyruvate
   phosphoserine transaminase (EC 2.6.1.52): Arabidopsis thaliana; Entamoeba histolytica; Escherichia coli serC (P23721); Homo sapiens PSAT1 (Q9Y617); Spinacia oleracea
   cofactors: Pyridoxal phosphate
21. Sulfate + L-Cystine <-> L-Cysteine + S-Sulfo-L-cysteine
22. Sulfate + S-Glutathionyl-L-cysteine <-> Reduced glutathione + S-Sulfo-L-cysteine
23. ATP + L-Methionine + tRNA(Met) <-> Diphosphate + AMP + L-Methionyl-tRNA(Met)
   methionine---tRNA ligase (EC 6.1.1.10): Acanthamoeba polyphaga mimivirus MARS (Q5UR82); Enterococcus faecalis metG (Q837B3)
24. O-Acetyl-L-serine + Thiosulfate <-> Acetate + S-Sulfo-L-cysteine
   cysteine synthase (EC 2.5.1.47): Aeropyrum pernix; Salmonella typhimurium cysM (P29848)
   cofactors: Pyridoxal phosphate
25. H+ + Reduced thioredoxin + O-Acetyl-L-homoserine + Thiosulfate <-> Acetate + Oxidized thioredoxin + L-Homocysteine + Sulfite
26. H+ + Reduced thioredoxin + O-Acetyl-L-serine + Thiosulfate <-> L-Cysteine + Acetate + Oxidized thioredoxin + Sulfite
27. L-Serine <-> H2O + 2-Aminoacrylate
28. L-Serine + L-Homocysteine <-> H2O + L-Cystathionine
   cystathionine beta-synthase (EC 4.2.1.22): Aeropyrum pernix; Homo sapiens CBS (P35520); Rattus norvegicus; Saccharomyces cerevisiae
   activators (+): S-Adenosyl-L-methionine
   cofactors: Pyridoxal phosphate
29. L-Homocysteine + 5-Methyltetrahydropteroyltri-L-glutamate <-> L-Methionine + Tetrahydropteroyltri-L-glutamate
30. 2 Reduced glutathione + Homocystine <-> Oxidized glutathione + 2 L-Homocysteine
31. Putrescine + S-Adenosylmethioninamine <-> 5'-Deoxy-5'-(methylthio)adenosine + Spermidine
   spermidine synthase (EC 2.5.1.16): Brassica rapa subsp. pekinensis; Homo sapiens; Mammalia; Pyrococcus furiosus speE (Q8U4G1); Thermotoga maritima speE (Q9WZC2)
32. ATP + L-Cysteine + tRNA(Cys) <-> Diphosphate + AMP + L-Cysteinyl-tRNA(Cys)
   cysteine---tRNA ligase (EC 6.1.1.16): Astragalus bisulcatus; Astragalus crotalariae; Astragalus lentiginosus; Astragalus racemosus; Escherichia coli cysS (P21888), cysS (Q8FK44), cysS (Q8XCT9); Phaseolus aureus
   proline---tRNA ligase (EC 6.1.1.15): Aquifex aeolicus proS (O66690); Borrelia burgdorferi proS (O51363); Clostridium sticklandii proS (Q9L4Q8); Cytophaga hutchinsonii proS (Q11Q45); Deinococcus radiodurans proS (Q9RUW4); Escherichia coli proS (P16659); Magnetospirillum magnetotacticum; Methanocaldococcus jannaschii proS (Q58635); Methanothermobacter thermautotrophicus proS (O26708); Novosphingobium aromaticivorans proS (Q2G6Y3); Rhodopseudomonas palustris proS (Q6N5P6); Saccharomyces cerevisiae YHR020W (P38708), AIM10 (P39965); Thermus thermophilus proS (Q5SM28)
   inhibitors (-): D-Cysteine; O-Acetyl-L-serine; Reduced glutathione; Sulfide
   cofactors: Mg2+
33. 2,3-Diketo-5-methylthiopentyl-1-phosphate <-> 2-Hydroxy-3-keto-5-methylthiopentenyl-1-phosphate
34. H2O + 2,3-Diketo-5-methylthiopentyl-1-phosphate <-> Phosphate + 1,2-Dihydroxy-5-(methylthio)pent-1-en-3-one
35. ATP + L-Aspartate <-> ADP + 4-Phospho-L-aspartate
   aspartate kinase (EC 2.7.2.4): Arabidopsis thaliana AK2 (O23653), AKHSDH2 (O81852), AK1 (Q9LYU8), AK3 (Q9S702), AKHSDH1 (Q9SA18); Daucus carota P37142; Escherichia coli thrA (P00561), lysC (P08660); Pseudomonas stutzeri ask (A4VFY3), lysC (A4VJB4); Saccharomyces cerevisiae HOM3 (P10869); Streptococcus mutans; Thermus thermophilus ask (P61489)
   activators (+): Alanine; Cysteine; Isoleucine; Leucine; Serine; Valine
   inhibitors (-): KCl; L-Lysine; L-Threonine; Leucine; Lysine; NaCl; S-Adenosyl-L-methionine; Threonine
36. H2O + N-Formyl-L-methionine <-> L-Methionine + Formate
   peptide deformylase (EC 3.5.1.88): Escherichia coli def (P0A6K3)
   formylmethionine deformylase (EC 3.5.1.31): Rattus norvegicus
   acetylornithine deacetylase (EC 3.5.1.16): Escherichia coli argE (P23908)
   inhibitors (-): Poly(ethylene)glycol 1000
   cofactors: Co2+
37. NAD+ + 3-Mercaptolactate <-> NADH + H+ + 3-Mercaptopyruvate
38. 10-Formyltetrahydrofolate + L-Methionyl-tRNA(Met) <-> 5,6,7,8-Tetrahydrofolate + N-Formylmethionyl-tRNA(fMet)
   methionyl-tRNA formyltransferase (EC 2.1.2.9): Bos taurus MTFMT (O77480); Enterococcus faecalis fmt (Q82ZD8)
   inhibitors (-): tRNA(Met)
39. NAD+ + 3-Phospho-D-glycerate <-> NADH + H+ + 3-Phosphohydroxypyruvate
   phosphoglycerate dehydrogenase (EC 1.1.1.95): Arabidopsis thaliana PGDH2 (O04130), PGDH1 (O49485), PGDH3 (Q9LT69); Escherichia coli serA (P0A9T0); Homo sapiens PHGDH (O43175)
40. L-Glutamine + 4-Methylthio-2-oxobutanoate <-> L-Methionine + 2-Oxoglutaramate
   glutamine---pyruvate transaminase (EC 2.6.1.15): Rattus norvegicus
41. L-Homocysteine + 5-Methyltetrahydrofolate <-> L-Methionine + 5,6,7,8-Tetrahydrofolate
   methionine synthase (EC 2.1.1.13): Sus scrofa Q9MYZ4
42. Glycerate 3-phosphate + NAD+ <-> NADH + H+ + 3-Phosphohydroxypyruvate
   phosphoglycerate dehydrogenase (EC 1.1.1.95): Escherichia coli serA (P0A9T0); Homo sapiens
   inhibitors (-): Serine
43. NAD+ + (S)-3-Sulfolactate <-> NADH + H+ + 3-Sulfopyruvate
   (R)-2-hydroxyacid dehydrogenase (EC 1.1.1.272): Methanocaldococcus jannaschii comC (Q58820), mdh (Q60176); Methanothermus fervidus mdh (P16142)
44. 3'-Phosphoadenylyl sulfate + 2-Aminoacrylate <-> Adenosine 3',5'-bisphosphate + L-Cysteate
45. H2O + L-Methionine + O2 <-> NH3 + H2O2 + 4-Methylthio-2-oxobutanoate
   L-amino-acid oxidase (EC 1.4.3.2): Agkistrodon rhodostoma; Bungarus fasciatus A8QL52; Daboia russelii G8XQX1, P0DI90, P86535; Naja kaouthia P0C2D4; Naja oxiana P0DI91; Ophiophagus hannah; Rattus norvegicus Hao2 (Q07523); Vipera berus berus P0C2D7
   cofactors: FAD
46. H2O + L-Methionine + Oxidized thioredoxin <-> Reduced thioredoxin + L-Methionine S-oxide
47. H2O + L-Methionine <-> NH3 + 2-Oxobutyrate + Methanethiol
   methionine gamma-lyase (EC 4.4.1.11): Clostridium sporogenes; Entamoeba histolytica metg (Q86D27), metg (Q86D28); Porphyromonas gingivalis mgl (Q7MX71); Pseudomonas putida mdeA (P13254); Treponema denticola megL (Q73KL7); Trichomonas vaginalis mgl1 (O15564)
   cofactors: Pyridoxal phosphate
48. H2O + S-Adenosyl-L-homocysteine <-> Adenosine + L-Homocysteine
   adenosylhomocysteinase (EC 3.3.1.1): Beta vulgaris; Homo sapiens AHCY (P23526); Mesocricetus auratus; Rattus norvegicus Ahcy (P10760); Thermotoga maritima ahcY (O51933)
   inhibitors (-): 3-Deazaadenosylhomocysteine; 3-Deazaaristeromycin
49. H2O + S-Adenosyl-L-homocysteine <-> Adenine + S-Ribosyl-L-homocysteine
   adenosylhomocysteine nucleosidase (EC 3.2.2.9): Escherichia coli mtnN (P0AF12)
50. H2O + 5'-Deoxy-5'-(methylthio)adenosine <-> Adenine + 5-Methylthio-D-ribose
   methylthioadenosine nucleosidase (EC 3.2.2.16): Homo sapiens; Lupinus luteus MTAN (B6DX57)
   adenosylhomocysteine nucleosidase (EC 3.2.2.9): Escherichia coli mtnN (P0AF12)
   activators (+): Phosphate
   inhibitors (-): (S)-9-(2,3-Dihydroxypropyl)-adenine; 3-Deazaadenine; Adenosine 5'-carboxamide; Decoyinine; Erythro-9-(2-hydroxy-3-nonyl)adenine; S-Adenosyl-L-homocysteine; Sinefungin
51. Phosphate + 5'-Deoxy-5'-(methylthio)adenosine <-> Adenine + 5-Methylthio-D-ribose 1-phosphate
   S-methyl-5'-thioadenosine phosphorylase (EC 2.4.2.28): Homo sapiens MTAP (Q13126), LACC1 (Q8IV20); Mycobacterium smegmatis mtnP (A0QR54); Pyrococcus furiosus mtnP (Q8U4Q8); Rattus norvegicus
   inhibitors (-): Fructose 1-phosphate; Ribose 1-phosphate
52. H2O + 1-Aminocyclopropane-1-carboxylate <-> NH3 + 2-Oxobutyrate
   1-aminocyclopropane-1-carboxylate deaminase (EC 3.5.99.7): Pseudomonas putida acdS (Q5PWZ8)
53. Spermidine + S-Adenosylmethioninamine <-> 5'-Deoxy-5'-(methylthio)adenosine + Spermine
   spermine synthase (EC 2.5.1.22): Homo sapiens SMS (P52788); Mammalia
   thermospermine synthase (EC 2.5.1.79): Thermus thermophilus speE (Q5SK28)
54. NAD+ + 2 L-Cysteine <-> NADH + H+ + L-Cystine
55. L-Cysteine + NADP+ + Reduced glutathione <-> H+ + NADPH + S-Glutathionyl-L-cysteine
   protein-disulfide reductase (glutathione) (EC 1.8.4.2): Homo sapiens GLRX2 (Q9NS18)
56. L-Cysteine + Sulfite <-> Hydrogen sulfide + L-Cysteate
57. L-Cysteine + 2-Oxoglutarate <-> L-Glutamate + 3-Mercaptopyruvate
   cysteine transaminase (EC 2.6.1.3): Rattus norvegicus Got1 (P13221)
   cofactors: Pyridoxal phosphate
58. L-Cysteine + 2-Oxoglutarate <-> Glutamate + 3-Mercaptopyruvate
59. L-Cysteine + 2 O-Succinyl-L-homoserine <-> Pyruvate + NH3 + 2 Succinate + L-Cystathionine
   cystathionine gamma-synthase (EC 2.5.1.48): Escherichia coli metB (P00935)
60. H2O + L-Cysteine <-> Pyruvate + NH3 + Hydrogen sulfide
   dimethylpropiothetin dethiomethylase (EC 4.4.1.3): Bacillus sp.; Streptococcus anginosus lcd (Q8L0M8); Streptococcus gordonii lcd (Q8G9F6); Streptococcus mutans; Streptococcus oralis lcd (Q8G9F7); Streptococcus salivarius; Streptococcus sobrinus lcd (Q8G9F5); Synechocystis sp. Q9ZHG9
   cystathionine gamma-lyase (EC 4.4.1.1): Arabidopsis thaliana DES1 (F4K5T2); Homo sapiens CTH (P32929); Streptococcus anginosus lcd (Q8L0M8); Treponema denticola megL (Q73KL7)
   L-cysteine desulfidase (EC 4.4.1.28): Nicotiana tabacum
   methionine gamma-lyase (EC 4.4.1.11): Entamoeba histolytica
   cofactors: Pyridoxal phosphate
61. L-Cysteine <-> D-Cysteine
62. L-Cysteine + O2 <-> 3-Sulfino-L-alanine
   cysteine dioxygenase (EC 1.13.11.20): Arabidopsis thaliana PCO3 (Q1G3U6), PCO2 (Q8LGJ5), PCO1 (Q9LXG9), PCO5 (Q9LXT4), PCO4 (Q9SJI9); Bacillus cereus BC_2617 (Q81CX4); Bacillus subtilis cdoA (O32085); Rattus norvegicus Cdo1 (P21816); Streptomyces coelicolor SCO5772 (O50490), SCO3035 (Q9KZL0)
   activators (+): L-Ascorbate
   inhibitors (-): Cysteamine; D-Cysteine; S-Carboxyethyl-L-cysteine; S-Carboxymethyl-L-cysteine; S-Methyl-L-cysteine
   cofactors: Fe2+
63. L-Cysteine + O-Acetyl-L-homoserine <-> Acetate + L-Cystathionine
64. L-Cysteine + O-Succinyl-L-homoserine <-> Succinate + L-Cystathionine
   cystathionine gamma-synthase (EC 2.5.1.48): Escherichia coli metB (P00935); Spinacia oleracea Q7M1J3
65. Phosphate + NADP+ + L-Aspartate 4-semialdehyde <-> H+ + NADPH + 4-Phospho-L-aspartate
   aspartate-semialdehyde dehydrogenase (EC 1.2.1.11): Arabidopsis thaliana; Bacillus subtilis; Escherichia coli asd (P0A9Q9); Haemophilus influenzae asd (P44801); Methanocaldococcus jannaschii; Mycobacterium tuberculosis asd (P9WNX5); Pseudomonas aeruginosa asd (Q51344); Vibrio cholerae asd2 (P23247), asd1 (Q9KQG2)
66. O-Acetyl-L-homoserine + Methanethiol <-> L-Methionine + Acetate
67. Hydrogen sulfide + O-Acetyl-L-homoserine <-> Acetate + L-Homocysteine
68. O-Succinyl-L-homoserine <-> Pyruvate + NH3 + Succinate
   cystathionine gamma-synthase (EC 2.5.1.48): Escherichia coli metB (P00935)
69. H2O + O-Succinyl-L-homoserine <-> NH3 + Succinate + 2-Oxobutyrate
   cystathionine gamma-synthase (EC 2.5.1.48): Arabidopsis thaliana CGS1 (P55217); Escherichia coli metB (P00935); Helicobacter pylori metB (Q1M0P5)
   inhibitors (-): 9-Hydroxy-alpha-lapachone; Paulownin; Yangambin; alpha-Lapachone
   cofactors: Pyridoxal phosphate
70. Hydrogen sulfide + O-Acetyl-L-serine <-> L-Cysteine + Acetate
   cysteine synthase (EC 2.5.1.47): Aeropyrum pernix cysO (Q9YBL2); Arabidopsis thaliana DES1 (F4K5T2); Bacillus subtilis mccA (O05393), cysK (P37887); Caenorhabditis elegans cysl-3 (O01592), cysl-2 (O45679), cysl-1 (Q93244); Escherichia coli cysK (P0ABK5), cysK (P0ABK6), cysM (P16703); Leucaena leucocephala Cy-OAS-TL (W5S3I4); Salmonella typhimurium cysK (P0A1E3), cysM (P29848); Schizosaccharomyces pombe cys11 (O59701); Spinacia oleracea CYSK (P32260), Q00834, CYSC (Q43153); Thermus thermophilus TTHA0347 (Q5SLE6)
   inhibitors (-): Thiocyanate
   cofactors: Pyridoxal phosphate; Pyrodoxal 5'-phosphate
71. L-Glutamate + 4-Methylthio-2-oxobutanoate <-> L-Methionine + 2-Oxoglutarate
   methionine transaminase (EC 2.6.1.88): Arabidopsis thaliana BCAT4 (Q9LE06), BCAT3 (Q9M401)
   tyrosine transaminase (EC 2.6.1.5): Klebsiella pneumoniae tyrB (O85746)
   cofactors: Pyridoxal phosphate
72. 2 Reduced glutathione + L-Cystine <-> 2 L-Cysteine + Oxidized glutathione
73. 3-Mercaptopyruvate + Sulfite <-> Pyruvate + H2S2O3
74. H2O + L-Cystathionine <-> L-Cysteine + NH3 + 2-Oxobutyrate
   cystathionine gamma-lyase (EC 4.4.1.1): Bacillus subtilis mccB (O05394); Homo sapiens CTH (P32929); Mus musculus Cth (Q8VCN5)
   inhibitors (-): Aminoethoxyvinylglycine; beta,beta,beta-Trifluoroalanine
   cofactors: Pyridoxal phosphate
75. H2O + L-Cystathionine <-> Pyruvate + NH3 + L-Homocysteine
   dimethylpropiothetin dethiomethylase (EC 4.4.1.3): Arabidopsis thaliana At3g57050 (P53780); Bacillus sp.; Escherichia coli metB (P00935); Lactobacillus delbrueckii subsp. bulgaricus patC (Q8KVU4); Streptococcus anginosus lcd (Q8L0M8); Streptococcus gordonii lcd (Q8G9F6); Streptococcus mutans; Streptococcus oralis lcd (Q8G9F7); Streptococcus salivarius lcd (Q8G9F8); Streptococcus sobrinus lcd (Q8G9F5); Synechocystis sp. Q9ZHG9
   cysteine-S-conjugate beta-lyase (EC 4.4.1.13): Pelagibacter ubique metC (Q4FME3); Thermotoga maritima aar (Q9X0Z7); Wolbachia pipientis aar (Q73GL9)
   inhibitors (-): Aminoethoxyvinylglycine; Iodoacetamide; N-Ethylmaleimide
   cofactors: Pyridoxal phosphate
76. H2O + 2-Hydroxy-3-keto-5-methylthiopentenyl-1-phosphate <-> Phosphate + 1,2-Dihydroxy-5-(methylthio)pent-1-en-3-one
77. O2 + 1,2-Dihydroxy-5-(methylthio)pent-1-en-3-one <-> Formate + 4-Methylthio-2-oxobutanoate
78. O2 + 1,2-Dihydroxy-5-(methylthio)pent-1-en-3-one <-> Formate + Carbon monoxide + 3-(Methylthio)propionic acid
79. 2-Oxoglutarate + L-Cysteate <-> Glutamate + 3-Sulfopyruvate
80. Adenosine + Homocysteine <-> H2O + S-Adenosyl-L-homocysteine
   adenosylhomocysteinase (EC 3.3.1.1): Beta vulgaris; Homo sapiens AHCY (P23526); Mesocricetus auratus
   inhibitors (-): 3-Deazaadenine; 3-Deazaadenosylhomocysteine; 3-Deazaaristeromycin; Adenine; Aristeromycin; Neplanocin A; Ribavirin
81. H2O + S-Ribosyl-L-homocysteine <-> D-Ribose + L-Homocysteine
82. S-Ribosyl-L-homocysteine <-> Homocysteine + 4,5-Dihydroxy-2,3-pentanedione
   S-ribosylhomocysteine lyase (EC 4.4.1.21): Bacillus subtilis luxS (O34667); Escherichia coli luxS (P45578); Vibrio harveyi
   inhibitors (-): (2S)-2-Amino-4-[(2R,3R)-2,3-dihydroxy-3-N-hydroxycarbamoylpropylmercapto]butyric acid; (2S)-2-Amino-4-[(2R,3S)-2,3-dihydroxy-3-N-hydroxycarbamoylpropylmercapto]butyric acid; (2S)-2-Amino-6-(N-formyl-N-hydroxylamino)hexanoic acid; (2S)-2-Amino-6-(N-mercaptoacetamido)hexanoic acid; (2S)-2-Amino-6-(N-mercaptobutyrylamido)hexanoic acid; (2S)-2-Amino-6-(N-mercaptopropionylamido)hexanoic acid; D-Erythronohydroxamic acid; Methionine; S-Ribosylcysteine; S-[3-Bromo-3,5-dideoxy-D-ribofuranos-5-yl]-L-homocysteine; S-[3-Fluoro-3,5-dideoxy-D-ribofuranos-5-yl]-L-homocysteine
   cofactors: Co2+
83. ATP + 5-Methylthio-D-ribose <-> ADP + 5-Methylthio-D-ribose 1-phosphate
   S-methyl-5-thioribose kinase (EC 2.7.1.100): Bacillus subtilis mtnK (O31663)
84. H2O + L-Cystine <-> Pyruvate + NH3 + Thiocysteine
   dimethylpropiothetin dethiomethylase (EC 4.4.1.3): Arabidopsis thaliana At3g57050 (P53780); Escherichia coli malY (P23256); Lactobacillus delbrueckii subsp. bulgaricus patC (Q8KVU4); Synechocystis sp. Q9ZHG9
   cystathionine gamma-lyase (EC 4.4.1.1): Streptococcus anginosus lcd (Q8L0M8)
   cofactors: Pyridoxal phosphate
85. H2O + D-Cysteine <-> Pyruvate + NH3 + Hydrogen sulfide
86. NAD+ + H2O + 3-Sulfino-L-alanine <-> NADH + H+ + NH3 + 3-Sulfinylpyruvate
87. 3-Sulfino-L-alanine <-> L-Alanine + SO2
   cystathionine gamma-lyase (EC 4.4.1.1): Treponema denticola
88. 2-Oxoglutarate + 3-Sulfino-L-alanine <-> Glutamate + 3-Sulfinylpyruvate
   aspartate transaminase (EC 2.6.1.1): Rattus norvegicus
89. 3-Sulfinylpyruvate <-> Pyruvate + SO2